Pathway figure: Cartoon picture represents the mechanisms of inhibition of in-vitro metastatic potential after single and combined treatment
Paper: Reduction of metastatic potential by inhibiting EGFR/Akt/p38/ERK signaling pathway and epithelial-mesenchymal transition after carbon ion exposure is potentiated by PARP-1 inhibition in non-small-cell lung cancer. Priyanka Chowdhury, et al. BMC Cancer. 2019;19:829. PMC6704719, F6

Caption: The cartoon picture represents the mechanisms of inhibition of in-vitro metastatic potential after single and combined treatment. The downward or upward arrows with three different colours beside the protein represent down-regulation or up-regulation respectively of that protein for only PARP-1 inhibition (red), only 12C ion exposure (green) and combined treatment (blue). Phosphorylation of each protein is denoted by P within oval shape attached with the respective protein. The down arrow of different colours beside P denotes reduction of phosphorylation of the respective proteins after different treatments
